# L-Arginine <=> N(omega)-Hydroxyarginine
KEGG reaction R11033

Equation:
L-Arginine <=> N(omega)-Hydroxyarginine

Compounds:
* L-Arginine (C00062, C6H14N4O2)
* N(omega)-Hydroxyarginine (C05933, C6H14N4O3)

Substrate-product pairs:
* L-Arginine / N(omega)-Hydroxyarginine (RC00330)

Pathways:
* Biosynthesis of various antibiotics (map00998)
* Metabolic pathways (map01100)
* Biosynthesis of secondary metabolites (map01110)

Modules:
* Cycloserine biosynthesis, arginine/serine => cycloserine (M00785)

Orthologs:
* Nomega-hydroxy-L-arginine synthase (dcsA, K19741)

Comment:
* unclear reaction

References:
* Uda N et al. Establishment of an in vitro D-cycloserine-synthesizing system by using O-ureido-L-serine synthase and D-cycloserine synthetase found in the biosynthetic pathway. Antimicrob Agents Chemother 57:2603-12 (2013) PMID:23529730
